Relations of Homo sapiens CHRNA5 in Comparative Toxicogenomics Database, through Pathway Commons
Pathway Commons computed the links between genes from records about chemicals. Many just mean that two genes share a chemical or a treatment in the cited papers.

CHRNA5 changes the state of IL18 [PMID 35131329]; IL1B [PMID 35131329]; STAT3 [PMID 35131329].
CHRNA5 controls expression of CASP1 [PMID 35131329]; HIF1A [PMID 24793809]; NLRP3 [PMID 35131329]; VEGFA [PMID 24793809].
CHRNA5 has its expression controlled by CHRNA3 [PMID 18450646]; CHRNA7 [PMID 18450646]; NOG [PMID 27188386].
CHRNA5 has its state changed by ABAT [PMID 8388298]; ESR1 [PMID 8388298, 19211896]; GAD1 [PMID 8388298, 9634146, 11875278, 12376704, 15368530, 15571623]; SLC6A1 [PMID 8388298, 15981712, 21748804, 28621878]; SLC6A11 [PMID 8388298, 21748804]; SLC6A13 [PMID 8388298, 21748804].
CHRNA5 is affected by (-)-demecolcine [PMID 23649840]; 17beta-estradiol [PMID 20106945]; 4,5,6,7-Tetrahydroisoxazolo(5,4-c)pyridin-3-ol; Copper [PMID 20971185]; Goe 6976 [PMID 18450646]; Mecamylamine [PMID 18450646]; N'-Nitrosonornicotine; N(alpha)-methyl-L-tryptophan [PMID 31054353]; Nicotine [PMID 12628473, 18450646, 24793809, 29293602, 29486207, 35131329]; SB-202190 [PMID 18450646]; acrylamide [PMID 32763439]; aflatoxin B1 [PMID 20106945]; all-trans-retinoic acid [PMID 33167477]; benzo[a]pyrene [PMID 26238291, 27901495, 32234424]; coumestrol [PMID 19167446]; dorsomorphin [PMID 27188386]; ethanol [PMID 20438829, 26730594]; gamma-aminobutyric acid; manumycin A [PMID 18450646]; muscimol; paracetamol [PMID 29067470, 33387578]; phenylmercury acetate [PMID 26272509, 27188386]; progesterone [PMID 19220484]; sunitinib [PMID 31533062]; temozolomide [PMID 31758290].
CHRNA5 is affected by thapsigargin [PMID 22378314]; trichostatin A [PMID 26272509, 27188386]; tunicamycin [PMID 22378314]; valproic acid [PMID 15901671, 23179753, 24896083, 25979313, 27188386, 29154799]; vorinostat [PMID 27188386].
CHRNA5 is in a complex with CHRNB1.